Organism: Mus musculus

Receptors in cell-cell communication lists:
- Cd36 (Platelet glycoprotein 4): listed by ConnectomeDB2025; inferred from the human pair; PMID 36178190

Ligand: Vwc2l
Protein name: von Willebrand factor C domain-containing protein 2-like